phosphoglycerate mutase (2,3-diphosphoglycerate-dependent)
Rhea reaction RHEA:15901 (part 3 of 4)

Enzyme classification: EC 5.4.2.11, phosphoglycerate mutase (2,3-diphosphoglycerate-dependent); EC 5.4.2.12, phosphoglycerate mutase (2,3-diphosphoglycerate-independent)
Equation: (2R)-2-phosphoglycerate = (2R)-3-phosphoglycerate
Left side:
- (2R)-2-phosphoglycerate [2-phosphonato-D-glycerate(3−)]: CHEBI:58289; formula C3H4O7P, charge -3; SMILES O=C([O-])[C@@H](CO)OP(=O)([O-])[O-]
Right side:
- (2R)-3-phosphoglycerate [3-phosphonato-D-glycerate(3−)]: CHEBI:58272; formula C3H4O7P, charge -3; SMILES O=C([O-])[C@H](O)COP(=O)([O-])[O-]
Reaction SMILES (left to right): O=C([O-])[C@@H](CO)OP(=O)([O-])[O-]>>O=C([O-])[C@H](O)COP(=O)([O-])[O-]
Status: approved, chemically balanced.
Gene Ontology function: GO:0004619 phosphoglycerate mutase activity
Cross-references: Reactome R-HSA-71445.6; Reactome R-HSA-71654.6; EcoCyc 3PGAREARR-RXN; MetaCyc 3PGAREARR-RXN; KEGG R01518

- Methanopyrus kandleri (strain AV19 / DSM 6324 / JCM 9639 / NBRC 100938): apgM, 2,3-bisphosphoglycerate-independent phosphoglycerate mutase (P58813; by sequence model)
- Methanoregula boonei (strain DSM 21154 / JCM 14090 / 6A8): gpmA, 2,3-bisphosphoglycerate-dependent phosphoglycerate mutase (A7I8A7; by sequence model)
- Methanosarcina acetivorans (strain ATCC 35395 / DSM 2834 / JCM 12185 / C2A): apgM, 2,3-bisphosphoglycerate-independent phosphoglycerate mutase (P58812; by sequence model); gpmI2, 2,3-bisphosphoglycerate-independent phosphoglycerate mutase 2 (Q8TIY2; by sequence model); gpmI1, 2,3-bisphosphoglycerate-independent phosphoglycerate mutase 1 (Q8TMI6; by sequence model); gpmA, 2,3-bisphosphoglycerate-dependent phosphoglycerate mutase (Q8TN93; by sequence model)
- Methanosarcina barkeri (strain Fusaro / DSM 804): gpmI2, 2,3-bisphosphoglycerate-independent phosphoglycerate mutase 2 (Q46AE4; by sequence model); gpmI1, 2,3-bisphosphoglycerate-independent phosphoglycerate mutase 1 (Q46D52; by sequence model); apgM, 2,3-bisphosphoglycerate-independent phosphoglycerate mutase (Q46E58; by sequence model)
- Methanosarcina mazei (strain ATCC BAA-159 / DSM 3647 / Goe1 / Go1 / JCM 11833 / OCM 88) (Methanosarcina frisia): gpmA, 2,3-bisphosphoglycerate-dependent phosphoglycerate mutase (Q8PST3; by sequence model); apgM, 2,3-bisphosphoglycerate-independent phosphoglycerate mutase (Q8PX04); gpmI, 2,3-bisphosphoglycerate-independent phosphoglycerate mutase (Q8PYF8; by sequence model)
- Methanosphaera stadtmanae (strain ATCC 43021 / DSM 3091 / JCM 11832 / MCB-3): apgM, 2,3-bisphosphoglycerate-independent phosphoglycerate mutase (Q2NES7; by sequence model)
- Methanosphaerula palustris (strain ATCC BAA-1556 / DSM 19958 / E1-9c): gpmA, 2,3-bisphosphoglycerate-dependent phosphoglycerate mutase (B8GFF8; by sequence model); apgM, 2,3-bisphosphoglycerate-independent phosphoglycerate mutase (B8GFN7; by sequence model)
- Methanospirillum hungatei JF-1 (strain ATCC 27890 / DSM 864 / NBRC 100397 / JF-1): gpmA, 2,3-bisphosphoglycerate-dependent phosphoglycerate mutase (Q2FTH0; by sequence model)
- Methanothermobacter thermautotrophicus (strain ATCC 29096 / DSM 1053 / JCM 10044 / NBRC 100330 / Delta H) (Methanobacterium thermoautotrophicum): apgM2, 2,3-bisphosphoglycerate-independent phosphoglycerate mutase 2 (O26518); apgM1, 2,3-bisphosphoglycerate-independent phosphoglycerate mutase 1 (O27628)
- Methanothrix thermoacetophila (strain DSM 6194 / JCM 14653 / NBRC 101360 / PT) (Methanosaeta thermophila): apgM, 2,3-bisphosphoglycerate-independent phosphoglycerate mutase (A0B6L2; by sequence model)
- Methylacidiphilum infernorum (isolate V4) (Methylokorus infernorum (strain V4)): gpmA, 2,3-bisphosphoglycerate-dependent phosphoglycerate mutase (B3DZZ7; by sequence model)
- Methylibium petroleiphilum (strain ATCC BAA-1232 / LMG 22953 / PM1): gpmA, 2,3-bisphosphoglycerate-dependent phosphoglycerate mutase (A2SDN6; by sequence model)
- Methylobacillus flagellatus (strain ATCC 51484 / DSM 6875 / VKM B-1610 / KT): gpmI, 2,3-bisphosphoglycerate-independent phosphoglycerate mutase (Q1GZ82; by sequence model)
- Methylobacterium radiotolerans (strain ATCC 27329 / DSM 1819 / JCM 2831 / NBRC 15690 / NCIMB 10815 / 0-1): gpmA, 2,3-bisphosphoglycerate-dependent phosphoglycerate mutase (B1M6A7; by sequence model)
- Methylobacterium sp. (strain 4-46): gpmA, 2,3-bisphosphoglycerate-dependent phosphoglycerate mutase (B0UBD4; by sequence model)
- Methylocella silvestris (strain DSM 15510 / CIP 108128 / LMG 27833 / NCIMB 13906 / BL2): gpmA, 2,3-bisphosphoglycerate-dependent phosphoglycerate mutase (B8EML2; by sequence model)
- Methylorubrum extorquens (strain CM4 / NCIMB 13688) (Methylobacterium extorquens): gpmA, 2,3-bisphosphoglycerate-dependent phosphoglycerate mutase (B7KNX9; by sequence model)
- Methylorubrum extorquens (strain PA1) (Methylobacterium extorquens): gpmA, 2,3-bisphosphoglycerate-dependent phosphoglycerate mutase (A9W5P5; by sequence model)
- Methylorubrum populi (strain ATCC BAA-705 / NCIMB 13946 / BJ001) (Methylobacterium populi): gpmA, 2,3-bisphosphoglycerate-dependent phosphoglycerate mutase (B1ZA86; by sequence model)
- Microcystis aeruginosa (strain NIES-843 / IAM M-2473): gpmI, 2,3-bisphosphoglycerate-independent phosphoglycerate mutase (B0JLN5; by sequence model)
- Moorella thermoacetica (strain ATCC 39073 / JCM 9320): gpmI, 2,3-bisphosphoglycerate-independent phosphoglycerate mutase (Q2RLT9; by sequence model)
- Mus musculus (Mouse): Pgam2, Phosphoglycerate mutase 2 (O70250; physiological direction left-to-right and right-to-left; by similarity); Bpgm, Bisphosphoglycerate mutase (P15327; by similarity); Pgam1, Phosphoglycerate mutase 1 (Q9DBJ1; physiological direction left-to-right and right-to-left; by similarity)
- Mycobacterium avium (strain 104): gpmA, 2,3-bisphosphoglycerate-dependent phosphoglycerate mutase (A0QLK3; by sequence model)
- Mycobacterium bovis (strain ATCC BAA-935 / AF2122/97): gpmA, 2,3-bisphosphoglycerate-dependent phosphoglycerate mutase (P0A5R7; by sequence model)
- Mycobacterium bovis (strain BCG / Pasteur 1173P2): gpmA, 2,3-bisphosphoglycerate-dependent phosphoglycerate mutase (A1KFW3; by sequence model)
- Mycobacterium bovis (strain BCG / Tokyo 172 / ATCC 35737 / TMC 1019): gpmA, 2,3-bisphosphoglycerate-dependent phosphoglycerate mutase (C1AKG7; by sequence model)
- Mycobacterium leprae (strain Br4923): gpmA, 2,3-bisphosphoglycerate-dependent phosphoglycerate mutase (B8ZT86; by sequence model)
- Mycobacterium leprae (strain TN): gpmA, 2,3-bisphosphoglycerate-dependent phosphoglycerate mutase (P53531; by sequence model)
- Mycobacterium marinum (strain ATCC BAA-535 / M): gpmA, 2,3-bisphosphoglycerate-dependent phosphoglycerate mutase (B2HQV4; by sequence model)
- Mycobacterium tuberculosis (strain ATCC 25177 / H37Ra): gpmA, 2,3-bisphosphoglycerate-dependent phosphoglycerate mutase (A5TZL7; by sequence model)
- Mycobacterium tuberculosis (strain CDC 1551 / Oshkosh): gpmA, 2,3-bisphosphoglycerate-dependent phosphoglycerate mutase (P9WIC8; by sequence model)
- Mycobacterium ulcerans (strain Agy99): gpmA, 2,3-bisphosphoglycerate-dependent phosphoglycerate mutase (A0PVZ3; by sequence model)
- Mycolicibacterium paratuberculosis (strain ATCC BAA-968 / K-10) (Mycobacterium paratuberculosis): gpmA, 2,3-bisphosphoglycerate-dependent phosphoglycerate mutase (Q73SU2; by sequence model)
- Mycoplasma capricolum subsp. capricolum (strain California kid / ATCC 27343 / NCTC 10154): gpmI, 2,3-bisphosphoglycerate-independent phosphoglycerate mutase (Q49006; by sequence model)
- Mycoplasma mobile (strain ATCC 43663 / 163K / NCTC 11711) (Mesomycoplasma mobile): gpmI, 2,3-bisphosphoglycerate-independent phosphoglycerate mutase (Q6KHV9; by sequence model)
- Mycoplasma mycoides subsp. mycoides SC (strain CCUG 32753 / NCTC 10114 / PG1): gpmI, 2,3-bisphosphoglycerate-independent phosphoglycerate mutase (Q6MSF0; by sequence model)
- Mycoplasmoides gallisepticum (strain R(low / passage 15 / clone 2)) (Mycoplasma gallisepticum): gpmI, 2,3-bisphosphoglycerate-independent phosphoglycerate mutase (Q7NAQ5; by sequence model)
- Mycoplasmoides genitalium (strain ATCC 33530 / DSM 19775 / NCTC 10195 / G37) (Mycoplasma genitalium): gpmI, 2,3-bisphosphoglycerate-independent phosphoglycerate mutase (P47669; by sequence model)
- Mycoplasmoides pneumoniae (strain ATCC 29342 / M129 / Subtype 1) (Mycoplasma pneumoniae): gpmI, 2,3-bisphosphoglycerate-independent phosphoglycerate mutase (P75167; by sequence model)
- Mycoplasmopsis pulmonis (strain UAB CTIP) (Mycoplasma pulmonis): gpmI, 2,3-bisphosphoglycerate-independent phosphoglycerate mutase (Q98QA7; by sequence model)
- Mycoplasmopsis synoviae (strain 53) (Mycoplasma synoviae): gpmI, 2,3-bisphosphoglycerate-independent phosphoglycerate mutase (Q4A5A8; by sequence model)
- Myxococcus xanthus (strain DK1622): gpmI, 2,3-bisphosphoglycerate-independent phosphoglycerate mutase (Q1DCX8; by sequence model)
- Natronomonas pharaonis (strain ATCC 35678 / DSM 2160 / CIP 103997 / JCM 8858 / NBRC 14720 / NCIMB 2260 / Gabara) (Halobacterium pharaonis): gpmI, 2,3-bisphosphoglycerate-independent phosphoglycerate mutase (Q3IS17; by sequence model)
- Nautilia profundicola (strain ATCC BAA-1463 / DSM 18972 / AmH): gpmA, 2,3-bisphosphoglycerate-dependent phosphoglycerate mutase (B9L9H5; by sequence model)
- Neisseria gonorrhoeae (strain ATCC 700825 / FA 1090): gpmA, 2,3-bisphosphoglycerate-dependent phosphoglycerate mutase (Q5F7C0; by sequence model)
- Neisseria gonorrhoeae (strain NCCP11945): gpmA, 2,3-bisphosphoglycerate-dependent phosphoglycerate mutase (B4RIY7; by sequence model)
- Neisseria meningitidis serogroup A / serotype 4A (strain DSM 15465 / Z2491): gpmA, 2,3-bisphosphoglycerate-dependent phosphoglycerate mutase (Q9JTF2; by sequence model)
- Neisseria meningitidis serogroup B (strain ATCC BAA-335 / MC58): gpmA, 2,3-bisphosphoglycerate-dependent phosphoglycerate mutase (Q9JYF7; by sequence model)
- Neisseria meningitidis serogroup C (strain 053442): gpmA, 2,3-bisphosphoglycerate-dependent phosphoglycerate mutase (A9M1A2; by sequence model)
- Neisseria meningitidis serogroup C / serotype 2a (strain ATCC 700532 / DSM 15464 / FAM18): gpmA, 2,3-bisphosphoglycerate-dependent phosphoglycerate mutase (A1KV25; by sequence model)
- Nicotiana tabacum (Common tobacco): 2,3-bisphosphoglycerate-independent phosphoglycerate mutase (P35494)
- Nitratidesulfovibrio vulgaris (strain ATCC 29579 / DSM 644 / CCUG 34227 / NCIMB 8303 / VKM B-1760 / Hildenborough) (Desulfovibrio vulgaris): gpmA, 2,3-bisphosphoglycerate-dependent phosphoglycerate mutase (Q727C0; by sequence model); gpmI, 2,3-bisphosphoglycerate-independent phosphoglycerate mutase (Q72BL6; by sequence model)
- Nitratidesulfovibrio vulgaris (strain DP4) (Desulfovibrio vulgaris): gpmA, 2,3-bisphosphoglycerate-dependent phosphoglycerate mutase (A1VAI9; by sequence model)
- Nitratidesulfovibrio vulgaris (strain DSM 19637 / Miyazaki F) (Desulfovibrio vulgaris): gpmA, 2,3-bisphosphoglycerate-dependent phosphoglycerate mutase (B8DLN4; by sequence model)
- Nitrobacter hamburgensis (strain DSM 10229 / NCIMB 13809 / X14): gpmA, 2,3-bisphosphoglycerate-dependent phosphoglycerate mutase (Q1QRT7; by sequence model)
- Nitrobacter winogradskyi (strain ATCC 25391 / DSM 10237 / CIP 104748 / NCIMB 11846 / Nb-255): gpmA, 2,3-bisphosphoglycerate-dependent phosphoglycerate mutase (Q3SW71; by sequence model)
- Nitrosococcus oceani (strain ATCC 19707 / BCRC 17464 / JCM 30415 / NCIMB 11848 / C-107): gpmA, 2,3-bisphosphoglycerate-dependent phosphoglycerate mutase (Q3JBA8; by sequence model); gpmI, 2,3-bisphosphoglycerate-independent phosphoglycerate mutase (Q3JF23; by sequence model)
- Nitrosomonas europaea (strain ATCC 19718 / CIP 103999 / KCTC 2705 / NBRC 14298): gpmA2, 2,3-bisphosphoglycerate-dependent phosphoglycerate mutase 2 (Q82TU0; by sequence model); gpmA1, 2,3-bisphosphoglycerate-dependent phosphoglycerate mutase 1 (Q82XS4; by sequence model)
- Nitrosospira multiformis (strain ATCC 25196 / NCIMB 11849 / C 71): gpmA2, 2,3-bisphosphoglycerate-dependent phosphoglycerate mutase 2 (Q2Y9Z7; by sequence model); gpmA1, 2,3-bisphosphoglycerate-dependent phosphoglycerate mutase 1 (Q2YBZ1; by sequence model)
- Nocardia farcinica (strain IFM 10152): gpmA, 2,3-bisphosphoglycerate-dependent phosphoglycerate mutase (Q5YP50; by sequence model)
- Nocardioides sp. (strain ATCC BAA-499 / JS614): gpmA, 2,3-bisphosphoglycerate-dependent phosphoglycerate mutase (A1SP05; by sequence model)
- Nostoc punctiforme (strain ATCC 29133 / PCC 73102): gpmI, 2,3-bisphosphoglycerate-independent phosphoglycerate mutase (B2ITL6; by sequence model)
- Nostoc sp. (strain PCC 7120 / SAG 25.82 / UTEX 2576): gpmI, 2,3-bisphosphoglycerate-independent phosphoglycerate mutase (Q8YPL2; by sequence model)
- Novosphingobium aromaticivorans (strain ATCC 700278 / DSM 12444 / CCUG 56034 / CIP 105152 / NBRC 16084 / F199): gpmA, 2,3-bisphosphoglycerate-dependent phosphoglycerate mutase (Q2G373; by sequence model)
- Oceanobacillus iheyensis (strain DSM 14371 / CIP 107618 / JCM 11309 / KCTC 3954 / HTE831): gpmI, 2,3-bisphosphoglycerate-independent phosphoglycerate mutase (P59174; by sequence model)
- Oleidesulfovibrio alaskensis (strain ATCC BAA-1058 / DSM 17464 / G20) (Desulfovibrio alaskensis): gpmA, 2,3-bisphosphoglycerate-dependent phosphoglycerate mutase (Q30WZ8; by sequence model)
- Onion yellows phytoplasma (strain OY-M): gpmI, 2,3-bisphosphoglycerate-independent phosphoglycerate mutase (Q6YQT8; by sequence model)
- Oryctolagus cuniculus (Rabbit): BPGM, Bisphosphoglycerate mutase (P07952; by similarity)
- Pan troglodytes (Chimpanzee): PGAM4, Probable phosphoglycerate mutase 4 (Q8MKE8; physiological direction left-to-right and right-to-left; by similarity)
- Parabacteroides distasonis (strain ATCC 8503 / DSM 20701 / CIP 104284 / JCM 5825 / NCTC 11152): gpmA, 2,3-bisphosphoglycerate-dependent phosphoglycerate mutase (A6L9K8; by sequence model); gpmI, 2,3-bisphosphoglycerate-independent phosphoglycerate mutase (A6LFB1; by sequence model)
- Paraburkholderia phymatum (strain DSM 17167 / CIP 108236 / LMG 21445 / STM815) (Burkholderia phymatum): gpmA, 2,3-bisphosphoglycerate-dependent phosphoglycerate mutase (B2JC95; by sequence model)
- Paraburkholderia phytofirmans (strain DSM 17436 / LMG 22146 / PsJN) (Burkholderia phytofirmans): gpmA, 2,3-bisphosphoglycerate-dependent phosphoglycerate mutase (B2SX15; by sequence model)
- Paracidovorax citrulli (strain AAC00-1) (Acidovorax citrulli): gpmA, 2,3-bisphosphoglycerate-dependent phosphoglycerate mutase (A1TTW5; by sequence model)
- Paracoccus denitrificans (strain Pd 1222): gpmI, 2,3-bisphosphoglycerate-independent phosphoglycerate mutase (A1B4Z9; by sequence model)
- Parasynechococcus marenigrum (strain WH8102): gpmI, 2,3-bisphosphoglycerate-independent phosphoglycerate mutase (Q7U8U2; by sequence model)
- Parvibaculum lavamentivorans (strain DS-1 / DSM 13023 / NCIMB 13966): gpmA, 2,3-bisphosphoglycerate-dependent phosphoglycerate mutase (A7HZ35; by sequence model)
- Pasteurella multocida (strain Pm70): gpmA, 2,3-bisphosphoglycerate-dependent phosphoglycerate mutase (Q9CKU9; by sequence model)
- Pectobacterium atrosepticum (strain SCRI 1043 / ATCC BAA-672) (Erwinia carotovora subsp. atroseptica): gpmA, 2,3-bisphosphoglycerate-dependent phosphoglycerate mutase (Q6D7E3; by sequence model)
- Pectobacterium carotovorum subsp. carotovorum (strain PC1): gpmA, 2,3-bisphosphoglycerate-dependent phosphoglycerate mutase (C6DCF6; by sequence model)
- Pelagibacter ubique (strain HTCC1062): gpmA, 2,3-bisphosphoglycerate-dependent phosphoglycerate mutase (Q4FP74; by sequence model)
- Pelodictyon phaeoclathratiforme (strain DSM 5477 / BU-1): gpmA, 2,3-bisphosphoglycerate-dependent phosphoglycerate mutase (B4SEI0; by sequence model)
- Phocaeicola vulgatus (strain ATCC 8482 / DSM 1447 / JCM 5826 / CCUG 4940 / NBRC 14291 / NCTC 11154) (Bacteroides vulgatus): gpmI, 2,3-bisphosphoglycerate-independent phosphoglycerate mutase (A6L050; by sequence model)
- Photobacterium profundum (strain SS9): gpmI, 2,3-bisphosphoglycerate-independent phosphoglycerate mutase (Q6LVL2; by sequence model)
- Photorhabdus laumondii subsp. laumondii (strain DSM 15139 / CIP 105565 / TT01) (Photorhabdus luminescens subsp. laumondii): gpmA, 2,3-bisphosphoglycerate-dependent phosphoglycerate mutase (Q7N6S0; by sequence model); gpmB, Probable phosphoglycerate mutase GpmB (Q7N900; by sequence model)
- Picosynechococcus sp. (strain ATCC 27264 / PCC 7002 / PR-6) (Agmenellum quadruplicatum): gpmI, 2,3-bisphosphoglycerate-independent phosphoglycerate mutase (B1XJ47; by sequence model)
- Picrophilus torridus (strain ATCC 700027 / DSM 9790 / JCM 10055 / NBRC 100828 / KAW 2/3): apgM, 2,3-bisphosphoglycerate-independent phosphoglycerate mutase (Q6KZJ6; by sequence model)
- Polaromonas naphthalenivorans (strain CJ2): gpmA, 2,3-bisphosphoglycerate-dependent phosphoglycerate mutase (A1VKR6; by sequence model)
- Polynucleobacter asymbioticus (strain DSM 18221 / CIP 109841 / QLW-P1DMWA-1) (Polynucleobacter necessarius subsp. asymbioticus): gpmA, 2,3-bisphosphoglycerate-dependent phosphoglycerate mutase (A4T096; by sequence model)
- Polynucleobacter necessarius subsp. necessarius (strain STIR1): gpmA, 2,3-bisphosphoglycerate-dependent phosphoglycerate mutase (B1XS92; by sequence model)
- Pongo abelii (Sumatran orangutan) (Pongo pygmaeus abelii): PGAM1, Phosphoglycerate mutase 1 (Q5RFB8; physiological direction left-to-right and right-to-left; by similarity)
- Porphyra purpurea (Red seaweed) (Ulva purpurea): gpmI, 2,3-bisphosphoglycerate-independent phosphoglycerate mutase (P51379; by sequence model)
- Porphyromonas gingivalis (strain ATCC 33277 / DSM 20709 / CIP 103683 / JCM 12257 / NCTC 11834 / 2561): gpmA, 2,3-bisphosphoglycerate-dependent phosphoglycerate mutase (B2RHB7; by sequence model)
- Porphyromonas gingivalis (strain ATCC BAA-308 / W83): gpmA, 2,3-bisphosphoglycerate-dependent phosphoglycerate mutase (Q7MXP1; by sequence model)
- Priestia megaterium (strain ATCC 12872 / QMB1551) (Bacillus megaterium): gpmI, 2,3-bisphosphoglycerate-independent phosphoglycerate mutase (D5DVF4; by sequence model)
- Priestia megaterium (strain DSM 319 / IMG 1521) (Bacillus megaterium): gpmI, 2,3-bisphosphoglycerate-independent phosphoglycerate mutase (D5DNA8; by sequence model)
- Prochlorococcus marinus (strain MIT 9303): gpmI, 2,3-bisphosphoglycerate-independent phosphoglycerate mutase (A2C700; by sequence model)
- Prochlorococcus marinus (strain MIT 9313): gpmI, 2,3-bisphosphoglycerate-independent phosphoglycerate mutase (Q7V5U5; by sequence model)
- Prochlorococcus marinus (strain NATL1A): gpmI, 2,3-bisphosphoglycerate-independent phosphoglycerate mutase (A2C4I0; by sequence model)
- Prochlorococcus marinus (strain NATL2A): gpmI, 2,3-bisphosphoglycerate-independent phosphoglycerate mutase (Q46J72; by sequence model)
- Prochlorococcus marinus (strain SARG / CCMP1375 / SS120): gpmI, 2,3-bisphosphoglycerate-independent phosphoglycerate mutase (Q7VA78; by sequence model)
- Prochlorococcus marinus subsp. pastoris (strain CCMP1986 / NIES-2087 / MED4): gpmI, 2,3-bisphosphoglycerate-independent phosphoglycerate mutase (Q7V051; by sequence model)
- Prosthecochloris aestuarii (strain DSM 271 / SK 413): gpmA, 2,3-bisphosphoglycerate-dependent phosphoglycerate mutase (B4S616; by sequence model)
- Proteus mirabilis (strain HI4320): gpmA, 2,3-bisphosphoglycerate-dependent phosphoglycerate mutase (B4EST0; by sequence model); gpmB, Probable phosphoglycerate mutase GpmB (B4EY52; by sequence model)
- Protochlamydia amoebophila (strain UWE25): gpmA, 2,3-bisphosphoglycerate-dependent phosphoglycerate mutase (Q6MEW4; by sequence model)
- Prunus dulcis (Almond) (Amygdalus dulcis): 2,3-bisphosphoglycerate-independent phosphoglycerate mutase (O24246)
- Pseudarthrobacter chlorophenolicus (strain ATCC 700700 / DSM 12829 / CIP 107037 / JCM 12360 / KCTC 9906 / NCIMB 13794 / A6) (Arthrobacter chlorophenolicus): gpmA, 2,3-bisphosphoglycerate-dependent phosphoglycerate mutase (B8HCQ9; by sequence model)
- Pseudoalteromonas atlantica (strain T6c / ATCC BAA-1087): gpmI, 2,3-bisphosphoglycerate-independent phosphoglycerate mutase (Q15PS5; by sequence model); gpmA, 2,3-bisphosphoglycerate-dependent phosphoglycerate mutase (Q15SN0; by sequence model)
- Pseudoalteromonas translucida (strain TAC 125): gpmI, 2,3-bisphosphoglycerate-independent phosphoglycerate mutase (Q3IIE4; by sequence model)
- Pseudomonas aeruginosa (strain ATCC 15692 / DSM 22644 / CIP 104116 / JCM 14847 / LMG 12228 / 1C / PRS 101 / PAO1): gpmI, 2,3-bisphosphoglycerate-independent phosphoglycerate mutase (Q9HU53; by sequence model)
- Pseudomonas aeruginosa (strain UCBPP-PA14): gpmI, 2,3-bisphosphoglycerate-independent phosphoglycerate mutase (Q02EN5; by sequence model)
- Pseudomonas entomophila (strain DSM 28517 / CCUG 61470 / CECT 7985 / L48): gpmI, 2,3-bisphosphoglycerate-independent phosphoglycerate mutase (Q1IG62; by sequence model)
- Pseudomonas fluorescens (strain ATCC BAA-477 / NRRL B-23932 / Pf-5): gpmI, 2,3-bisphosphoglycerate-independent phosphoglycerate mutase (Q4KJR8; by sequence model)
- Pseudomonas fluorescens (strain Pf0-1): gpmI, 2,3-bisphosphoglycerate-independent phosphoglycerate mutase (Q3KJH9; by sequence model)
- Pseudomonas paraeruginosa (strain DSM 24068 / PA7) (Pseudomonas aeruginosa (strain PA7)): gpmI, 2,3-bisphosphoglycerate-independent phosphoglycerate mutase (A6VDP9; by sequence model)
- Pseudomonas putida (strain ATCC 47054 / DSM 6125 / CFBP 8728 / NCIMB 11950 / KT2440): gpmI, 2,3-bisphosphoglycerate-independent phosphoglycerate mutase (Q88CX4; by sequence model)
- Pseudomonas putida (strain ATCC 700007 / DSM 6899 / JCM 31910 / BCRC 17059 / LMG 24140 / F1): gpmI, 2,3-bisphosphoglycerate-independent phosphoglycerate mutase (A5WA89; by sequence model)
- Pseudomonas putida (strain GB-1): gpmI, 2,3-bisphosphoglycerate-independent phosphoglycerate mutase (B0KN11; by sequence model)
- Pseudomonas savastanoi pv. phaseolicola (strain 1448A / Race 6) (Pseudomonas syringae pv. phaseolicola (strain 1448A / Race 6)): gpmI, 2,3-bisphosphoglycerate-independent phosphoglycerate mutase (Q48C87; by sequence model)
- Pseudomonas syringae pv. syringae (strain B728a): gpmI, 2,3-bisphosphoglycerate-independent phosphoglycerate mutase (Q4ZLR0; by sequence model)
- Psychrobacter arcticus (strain DSM 17307 / VKM B-2377 / 273-4): gpmI, 2,3-bisphosphoglycerate-independent phosphoglycerate mutase (Q4FTU8; by sequence model)
- Psychromonas ingrahamii (strain DSM 17664 / CCUG 51855 / 37): gpmI, 2,3-bisphosphoglycerate-independent phosphoglycerate mutase (A1SZI3; by sequence model)
- Pyrobaculum aerophilum (strain ATCC 51768 / DSM 7523 / JCM 9630 / CIP 104966 / NBRC 100827 / IM2): apgM, 2,3-bisphosphoglycerate-independent phosphoglycerate mutase (Q8ZVE4; by sequence model)
- Pyrobaculum arsenaticum (strain DSM 13514 / JCM 11321 / PZ6): apgM, 2,3-bisphosphoglycerate-independent phosphoglycerate mutase (A4WL27; by sequence model)
- Pyrobaculum calidifontis (strain DSM 21063 / JCM 11548 / VA1): apgM, 2,3-bisphosphoglycerate-independent phosphoglycerate mutase (A3MWR8; by sequence model)
- Pyrobaculum islandicum (strain DSM 4184 / JCM 9189 / GEO3): apgM, 2,3-bisphosphoglycerate-independent phosphoglycerate mutase (A1RTD5; by sequence model)
- Pyrobaculum neutrophilum (strain DSM 2338 / JCM 9278 / NBRC 100436 / V24Sta) (Thermoproteus neutrophilus): apgM, 2,3-bisphosphoglycerate-independent phosphoglycerate mutase (B1Y9H0; by sequence model)
- Pyrococcus abyssi (strain GE5 / Orsay): apgM, 2,3-bisphosphoglycerate-independent phosphoglycerate mutase (Q9V2M6; by sequence model)
- Pyrococcus horikoshii (strain ATCC 700860 / DSM 12428 / JCM 9974 / NBRC 100139 / OT-3): apgM, 2,3-bisphosphoglycerate-independent phosphoglycerate mutase (O57742)
- Pyropia yezoensis (Susabi-nori) (Porphyra yezoensis): gpmI, 2,3-bisphosphoglycerate-independent phosphoglycerate mutase (Q1XDA8; by sequence model)
- Ralstonia nicotianae (strain ATCC BAA-1114 / GMI1000) (Ralstonia solanacearum): gpmA, 2,3-bisphosphoglycerate-dependent phosphoglycerate mutase (Q8Y2I3; by sequence model)
- Rattus norvegicus (Rat): Pgam2, Phosphoglycerate mutase 2 (P16290; physiological direction left-to-right and right-to-left; by similarity); Pgam1, Phosphoglycerate mutase 1 (P25113; physiological direction left-to-right and right-to-left; by similarity)
- Rhizobium etli (strain ATCC 51251 / DSM 11541 / JCM 21823 / NBRC 15573 / CFN 42): gpmA, 2,3-bisphosphoglycerate-dependent phosphoglycerate mutase (Q8KL44; by sequence model)
- Rhizobium etli (strain CIAT 652): gpmA, 2,3-bisphosphoglycerate-dependent phosphoglycerate mutase (B3PXK3; by sequence model)
- Rhizobium johnstonii (strain DSM 114642 / LMG 32736 / 3841) (Rhizobium leguminosarum bv. viciae): gpmA, 2,3-bisphosphoglycerate-dependent phosphoglycerate mutase (Q1MMY4; by sequence model)
- Rhizobium leguminosarum bv. trifolii (strain WSM2304): gpmA, 2,3-bisphosphoglycerate-dependent phosphoglycerate mutase (B5ZWT2; by sequence model)
- Rhizobium meliloti (strain 1021) (Ensifer meliloti) (Sinorhizobium meliloti): gpmA, 2,3-bisphosphoglycerate-dependent phosphoglycerate mutase (Q92T25; by sequence model)
- Rhizobium rhizogenes (strain K84 / ATCC BAA-868) (Agrobacterium radiobacter): gpmA, 2,3-bisphosphoglycerate-dependent phosphoglycerate mutase (B9J6R3; by sequence model)
- Rhizorhabdus wittichii (strain DSM 6014 / CCUG 31198 / JCM 15750 / NBRC 105917 / EY 4224 / RW1) (Sphingomonas wittichii): gpmA, 2,3-bisphosphoglycerate-dependent phosphoglycerate mutase (A5VB15; by sequence model)
- Rhodococcus jostii (strain RHA1): gpmA, 2,3-bisphosphoglycerate-dependent phosphoglycerate mutase (Q0SF09; by sequence model)
- Rhodococcus opacus (strain B4): gpmA, 2,3-bisphosphoglycerate-dependent phosphoglycerate mutase (C1AZ61; by sequence model)
- Rhodopirellula baltica (strain DSM 10527 / NCIMB 13988 / SH1): gpmI, 2,3-bisphosphoglycerate-independent phosphoglycerate mutase (Q7UFG7; by sequence model)
- Rhodopseudomonas palustris (strain ATCC BAA-98 / CGA009): gpmI, 2,3-bisphosphoglycerate-independent phosphoglycerate mutase (Q6NCX7; by sequence model)
- Rhodopseudomonas palustris (strain BisA53): gpmA, 2,3-bisphosphoglycerate-dependent phosphoglycerate mutase (Q07UT3; by sequence model)
- Rhodopseudomonas palustris (strain BisB18): gpmA, 2,3-bisphosphoglycerate-dependent phosphoglycerate mutase (Q21CH5; by sequence model)
- Rhodospirillum centenum (strain ATCC 51521 / SW): gpmA, 2,3-bisphosphoglycerate-dependent phosphoglycerate mutase (B6IYD3; by sequence model)
- Ricinus communis (Castor bean): 2,3-bisphosphoglycerate-independent phosphoglycerate mutase (P35493)
- Rippkaea orientalis (strain PCC 8801 / RF-1) (Cyanothece sp. (strain PCC 8801)): gpmI, 2,3-bisphosphoglycerate-independent phosphoglycerate mutase (B7K189; by sequence model)
- Roseobacter denitrificans (strain ATCC 33942 / OCh 114) (Erythrobacter sp. (strain OCh 114)) (Roseobacter denitrificans): gpmI, 2,3-bisphosphoglycerate-independent phosphoglycerate mutase (Q16D84; by sequence model)
- Ruegeria pomeroyi (strain ATCC 700808 / DSM 15171 / DSS-3) (Silicibacter pomeroyi): gpmI, 2,3-bisphosphoglycerate-independent phosphoglycerate mutase (Q5LLW1; by sequence model)
- Ruegeria sp. (strain TM1040) (Silicibacter sp.): gpmI, 2,3-bisphosphoglycerate-independent phosphoglycerate mutase (Q1GCX7; by sequence model)
- Ruthia magnifica subsp. Calyptogena magnifica: gpmI, 2,3-bisphosphoglycerate-independent phosphoglycerate mutase (A1AXW7; by sequence model)
- Saccharolobus islandicus (strain L.S.2.15 / Lassen #1) (Sulfolobus islandicus): apgM, 2,3-bisphosphoglycerate-independent phosphoglycerate mutase (C3MQZ8; by sequence model)
- Saccharolobus islandicus (strain M.14.25 / Kamchatka #1) (Sulfolobus islandicus): apgM, 2,3-bisphosphoglycerate-independent phosphoglycerate mutase (C3MWY6; by sequence model)
- Saccharolobus islandicus (strain M.16.27) (Sulfolobus islandicus): apgM, 2,3-bisphosphoglycerate-independent phosphoglycerate mutase (C3MZ46; by sequence model)
- Saccharolobus islandicus (strain M.16.4 / Kamchatka #3) (Sulfolobus islandicus): apgM, 2,3-bisphosphoglycerate-independent phosphoglycerate mutase (C4KIC4; by sequence model)
- Saccharolobus islandicus (strain Y.G.57.14 / Yellowstone #1) (Sulfolobus islandicus): apgM, 2,3-bisphosphoglycerate-independent phosphoglycerate mutase (C3N766; by sequence model)
- Saccharolobus islandicus (strain Y.N.15.51 / Yellowstone #2) (Sulfolobus islandicus): apgM, 2,3-bisphosphoglycerate-independent phosphoglycerate mutase (C3NGG9; by sequence model)
- Saccharolobus solfataricus (strain ATCC 35092 / DSM 1617 / JCM 11322 / P2) (Sulfolobus solfataricus): apgM, 2,3-bisphosphoglycerate-independent phosphoglycerate mutase (Q980A0; by sequence model)
- Saccharophagus degradans (strain 2-40 / ATCC 43961 / DSM 17024): gpmI, 2,3-bisphosphoglycerate-independent phosphoglycerate mutase (Q21NH1; by sequence model)
- Salinibacter ruber (strain DSM 13855 / M31): gpmI, 2,3-bisphosphoglycerate-independent phosphoglycerate mutase (Q2S026; by sequence model)
- Salmonella agona (strain SL483): gpmA, 2,3-bisphosphoglycerate-dependent phosphoglycerate mutase (B5F050; by sequence model); gpmB, Probable phosphoglycerate mutase GpmB (B5F543; by sequence model)
- Salmonella arizonae (strain ATCC BAA-731 / CDC346-86 / RSK2980): gpmB, Probable phosphoglycerate mutase GpmB (A9MR94; by sequence model)
- Salmonella choleraesuis (strain SC-B67): gpmB, Probable phosphoglycerate mutase GpmB (Q57G26; by sequence model); gpmI, 2,3-bisphosphoglycerate-independent phosphoglycerate mutase (Q57IC9; by sequence model); gpmA, 2,3-bisphosphoglycerate-dependent phosphoglycerate mutase (Q57RI5; by sequence model)
- Salmonella dublin (strain CT_02021853): gpmA, 2,3-bisphosphoglycerate-dependent phosphoglycerate mutase (B5FP39; by sequence model); gpmB, Probable phosphoglycerate mutase GpmB (B5FTD9; by sequence model)
- Salmonella enteritidis PT4 (strain P125109): gpmA, 2,3-bisphosphoglycerate-dependent phosphoglycerate mutase (B5QX43; by sequence model); gpmB, Probable phosphoglycerate mutase GpmB (B5R3B7; by sequence model)
- Salmonella gallinarum (strain 287/91 / NCTC 13346): gpmA, 2,3-bisphosphoglycerate-dependent phosphoglycerate mutase (B5R739; by sequence model); gpmB, Probable phosphoglycerate mutase GpmB (B5R9W3; by sequence model)
- Salmonella heidelberg (strain SL476): gpmA, 2,3-bisphosphoglycerate-dependent phosphoglycerate mutase (B4TC26; by sequence model); gpmB, Probable phosphoglycerate mutase GpmB (B4TH18; by sequence model)
- Salmonella newport (strain SL254): gpmA, 2,3-bisphosphoglycerate-dependent phosphoglycerate mutase (B4SZH5; by sequence model); gpmB, Probable phosphoglycerate mutase GpmB (B4T4I9; by sequence model)
- Salmonella paratyphi A (strain AKU_12601): gpmB, Probable phosphoglycerate mutase GpmB (B5BAL1; by sequence model); gpmA, 2,3-bisphosphoglycerate-dependent phosphoglycerate mutase (B5BC52; by sequence model)
- Salmonella paratyphi A (strain ATCC 9150 / SARB42): gpmI, 2,3-bisphosphoglycerate-independent phosphoglycerate mutase (Q5PBZ2; by sequence model); gpmA, 2,3-bisphosphoglycerate-dependent phosphoglycerate mutase (Q5PG75; by sequence model); gpmB, Probable phosphoglycerate mutase GpmB (Q5PK44; by sequence model)
- Salmonella paratyphi B (strain ATCC BAA-1250 / SPB7): gpmA, 2,3-bisphosphoglycerate-dependent phosphoglycerate mutase (A9MTL3; by sequence model); gpmI, 2,3-bisphosphoglycerate-independent phosphoglycerate mutase (A9MVK6; by sequence model); gpmB, Probable phosphoglycerate mutase GpmB (A9N7F5; by sequence model)
- Salmonella paratyphi C (strain RKS4594): gpmA, 2,3-bisphosphoglycerate-dependent phosphoglycerate mutase (C0PWW0; by sequence model); gpmB, Probable phosphoglycerate mutase GpmB (C0Q8F5; by sequence model)
